USO1: innate immunity interactions
Curated in InnateDB. Organism: Homo sapiens.

Complex of 10 interactors (physical association). anti tag coimmunoprecipitation, epithelial cell, embryonic kidney cell line, PMID 22792062
Complex of 14 interactors (physical association). anti tag coimmunoprecipitation, epithelial cell, embryonic kidney cell line, PMID 22792062
Complex of 3 interactors (physical association). anti tag coimmunoprecipitation, epithelial cell, cervical cancer cell line, PMID 22792062
Complex of 4 interactors (physical association). anti tag coimmunoprecipitation, epithelial cell, cervical cancer cell line, PMID 22792062
USO1 interacts with SEC16A (physical association). anti tag coimmunoprecipitation, epithelial cell, embryonic kidney cell line, PMID 22792062; affinity chromatography technology, PMID 22792062
USO1 interacts with TRAF3 (physical association). anti tag coimmunoprecipitation, epithelial cell, embryonic kidney cell line, PMID 21903422; affinity chromatography technology, PMID 21903422; anti tag coimmunoprecipitation, epithelial cell, embryonic kidney cell line, PMID 22792062; affinity chromatography technology, PMID 22792062